# xanthohumol 4-O-methyltransferase
EC 2.1.1.339
Class: Transferases > Transferring one-carbon groups > Methyltransferases
Systematic name: S-adenosyl-L-methionine:xanthohumol 4-O-methyltransferase
Also called: OMT2 (ambiguous); S-adenosyl-L-methionine:xanthohumol 4'-O-methyltransferase (incorrect); xanthohumol 4'-O-methyltransferase (incorrect)

Reaction
  S-adenosyl-L-methionine + xanthohumol = S-adenosyl-L-homocysteine + 4-O-methylxanthohumol

Reactions in KEGG
  S-Adenosyl-L-methionine + Xanthohumol <=> S-Adenosyl-L-homocysteine + 4-O-Methylxanthohumol (R12264)
  S-Adenosyl-L-methionine + Xanthohumol <=> S-Adenosyl-L-homocysteine + 4'-O-Methylxanthohumol (R11596)

Substrates
  S-adenosyl-L-methionine; xanthohumol

Products
  S-adenosyl-L-homocysteine; 4-O-methylxanthohumol

Pathways
  Flavonoid biosynthesis (map00941)

Comment
  The enzyme from hops (Humulus lupulus) has a broad substrate specificity. The best substrates in vitro are resveratrol, desmethylxanthohumol, naringenin chalcone and isoliquiritigenin.

Orthologs
  xanthohumol 4'-O-methyltransferase (OMT2, K21582)

History
  EC 2.1.1.339 created 2017, modified 2018

References
  Nagel J et al. EST analysis of hop glandular trichomes identifies an O-methyltransferase that catalyzes the biosynthesis of xanthohumol. Plant Cell 20:186-200 (2008) PMID:18223037
